# IP6K2
Organism: Homo sapiens
Identifier: Q9UHH9
Protein name: Inositol hexakisphosphate kinase 2

Regulation collected from pathway and interaction resources:
CSNK2A1 (Casein kinase II subunit alpha) inhibits IP6K2 [PhosphoSite, SIGNOR, iPTMnet; PMID 21262846]
AR (Androgen receptor) regulates transcription of IP6K2 [HTRIdb; PMID 20610535]
E2F4 (Transcription factor E2F4) regulates transcription of IP6K2 [HTRIdb; PMID 17531812]
YY1 (Transcriptional repressor protein YY1) induces transcription of IP6K2 [ORegAnno, DoRothEA confidence D; PMID 22951020]
hsa-miR-1-3p targets the mRNA of IP6K2 [miRecords; PMID 15685193]
Phosphorylation at Ser347 by CSNK2A1 [PhosphoSite, SIGNOR; PMID 21262846]
Phosphorylation at Ser356 by CSNK2A1 [PhosphoSite, SIGNOR; PMID 21262846]
Binding partners, no direction known: GZMB [CA1, Cui2007, Wang; PMID 11516400]; PLSCR1 [HPRD, SPIKE; PMID 16189514, 16713569]; TP53 [DIP, IntAct; PMID 21078964]

Intercellular roles and location: intracellular